Slc22a3
Organism: Mus musculus
Protein name: Solute carrier family 22 member 3

Ligands in cell-cell communication lists:
- Dopamine: listed by MEBOCOST; metabolite transporter
- Histamine: listed by MEBOCOST; metabolite transporter
- Norepinephrine: listed by MEBOCOST; metabolite transporter